Organism: Prochlorococcus marinus (strain MIT 9215)

Member: Cobyric acid synthase, gene cobQ (P9215_13661), UniProt A8G5V0
  Function: Catalyzes amidations at positions B, D, E, and G on adenosylcobyrinic A,C-diamide. NH(2) groups are provided by glutamine, and one molecule of ATP is hydrogenolyzed for each amidation.
  Evidence for the pathway: by sequence model

Sub-pathway: cob(II)yrinate a,c-diamide from sirohydrochlorin (anaerobic route)
Step 6 of 10: Cobalt-precorrin-5B C(1)-methyltransferase, gene cbiD (P9215_00341), UniProt A8G222, EC 2.1.1.195
  Co-precorrin-5B + S-adenosyl-L-methionine = Co-precorrin-6A + S-adenosyl-L-homocysteine [RHEA:26285]
  Evidence for the pathway: by sequence model

Pathway: adenosylcobalamin biosynthesis (cofactor biosynthesis) in Prochlorococcus marinus (strain MIT 9215).
